LexA regulon
Clostridium botulinum A str. ATCC 3502, RegPrecise 3

Biological process: SOS response
Effector: DNA damage
Regulator family: LexA
Regulator locus tag: CBO1795
Regulog: LexA - Clostridia-1
Regulator type: Transcription factor
Regulation mode: repressor
Size: 2 genes in 2 operons
Method: comparative genomics reconstruction; positions are relative to the first gene's start codon

Regulated operons:
Operon recA
  Site: AAGAACATAAGTTCGG at -38 (score 5.1)
  recA (CBO2405): Recombination protein A
Operon lexA
  Site: TTGAACATTAGTTTGC at -71 (score 4.3)
  lexA (CBO1795): SOS-response repressor and protease LexA (EC 3.4.21.88)
